Curated chemical-gene interactions, Comparative Toxicogenomics Database
Organism: organism not stated

The compound analog binds to protein:
- HTR1A, HTR2A, HTR2C (PMID 16223499)

Compound: 1,3,4,14b-tetrahydro-2,10-dimethyl-2H,10H-pyrazino(2,1-d)pyrrolo(1,2-b) (1,2,5)benzotriazepine (MeSH C507420)
